Reaction catalysed:
- Transfers an alpha-D-glucosyl residue from UDP-glucose to a hydroxymethylcytosine residue in DNA
Pathways recorded on its proteins:
- Genetic information processing; DNA modification (1)

Swiss-Prot proteins (1 in 1 organisms):
- Enterobacteria phage T4 (Bacteriophage T4): agt (P04519)

This is EC 2.4.1.26, DNA alpha-glucosyltransferase.
Class: Transferases (EC 2.-.-.-) > Glycosyltransferases (EC 2.4.-.-) > Hexosyltransferases (EC 2.4.1.-)
